Silver Compounds (part 2 of 2)
Homo sapiens, Comparative Toxicogenomics Database, MeSH D018030

- [Gallic Acid binds to Silver Compounds] which results in decreased cellular response to X-ray, in A549 Cells (PMID 29928970)
- [[Gallic Acid binds to Silver Compounds] which results in decreased cellular response to X-ray] which results in decreased expression of CDH2 mRNA, in A549 Cells (PMID 29928970)
- [[Gallic Acid binds to Silver Compounds] which results in decreased cellular response to X-ray] which results in decreased expression of CDH2 protein, in A549 Cells (PMID 29928970)
- [[Gallic Acid binds to Silver Compounds] which results in decreased cellular response to X-ray] which results in decreased expression of SNAI1 mRNA, in A549 Cells (PMID 29928970)
- [[Gallic Acid binds to Silver Compounds] which results in decreased cellular response to X-ray] which results in decreased expression of SNAI1 protein, in A549 Cells (PMID 29928970)
- [[Gallic Acid binds to Silver Compounds] which results in decreased cellular response to X-ray] which results in decreased expression of SNAI2 protein, in A549 Cells (PMID 29928970)
- [[Gallic Acid binds to Silver Compounds] which results in decreased cellular response to X-ray] which results in decreased expression of TGFB1 mRNA, in A549 Cells (PMID 29928970)
- [[Gallic Acid binds to Silver Compounds] which results in decreased cellular response to X-ray] which results in decreased expression of VIM mRNA, in A549 Cells (PMID 29928970)
- [[Gallic Acid binds to Silver Compounds] which results in decreased cellular response to X-ray] which results in decreased expression of VIM protein, in A549 Cells (PMID 29928970)
- [[Gallic Acid binds to Silver Compounds] which results in decreased cellular response to X-ray] which results in increased expression of CDH1 mRNA, in A549 Cells (PMID 29928970)
- [[Gallic Acid binds to Silver Compounds] which results in decreased cellular response to X-ray] which results in increased expression of CDH1 protein, in A549 Cells (PMID 29928970)
- [[Gallic Acid binds to Silver Compounds] which results in decreased cellular response to X-ray] which results in increased expression of TJP1 protein, in A549 Cells (PMID 29928970)
- [[Gallic Acid binds to Silver Compounds] which results in decreased cellular response to X-ray] which results in increased negative regulation of cell migration, in A549 Cells (PMID 29928970)
- [[Gallic Acid binds to Silver Compounds] which results in decreased cellular response to X-ray] which results in increased negative regulation of epithelial to mesenchymal transition, in A549 Cells (PMID 29928970)
- Silver Compounds results in increased lipid oxidation, in A549 Cells (PMID 36073799)
- [Silver Compounds results in increased lipid oxidation] which results in increased abundance of Thiobarbituric Acid Reactive Substances, in A549 Cells (PMID 36073799)
- Silver Compounds results in increased mitotic G2/M transition checkpoint, in Hep G2 Cells (PMID 30096344)
- 4-phenylbutyric acid inhibits the reaction [Silver Compounds results in increased negative regulation of ATP biosynthetic process], in Neural Stem Cells, Cell Line, Tumor (PMID 29306025)
- Silver Compounds results in increased negative regulation of ATP biosynthetic process, in Neural Stem Cells, Cell Line, Tumor (PMID 29306025)
- DDIT3 protein promotes the reaction [Silver Compounds results in increased negative regulation of cell population proliferation], in Neural Stem Cells, Cell Line, Tumor (PMID 29306025)
- Silver Compounds results in increased negative regulation of cell population proliferation, in Neural Stem Cells, Cell Line, Tumor (PMID 29306025, 31927068)
- Silver Compounds results in increased negative regulation of cell population proliferation, in Hep G2 Cells (PMID 30096344)
- Silver Compounds results in increased negative regulation of cell population proliferation, in A549 Cells (PMID 30096344)
- Silver Compounds results in increased negative regulation of cell population proliferation, in Lung, Epithelial Cells, Cell Line (PMID 29703973)
- [EGF protein affects the susceptibility to [[[EGF protein binds to 1,2-dioleoyl-3-phosphoethanolamine-n-(poly(ethyleneglycol))-hydroxy succinamide] co-treated with [1,2-distearoyllecithin co-treated with Cholesterol co-treated with 1,2-distearoyl-sn-glycero-3-phosphoethanolamine-N-methoxy-poly(ethylene glycol 2000)]] co-treated with Silver Compounds]] which results in increased negative regulation of cellular metabolic process, in Foreskin, Fibroblasts (PMID 35385781)
- [[[EGF protein binds to 1,2-dioleoyl-3-phosphoethanolamine-n-(poly(ethyleneglycol))-hydroxy succinamide] co-treated with [1,2-distearoyllecithin co-treated with Cholesterol co-treated with 1,2-distearoyl-sn-glycero-3-phosphoethanolamine-N-methoxy-poly(ethylene glycol 2000)]] co-treated with Silver Compounds] results in increased negative regulation of cellular metabolic process, in Foreskin, Fibroblasts (PMID 35385781)
- [[[EGF protein binds to 1,2-dioleoyl-3-phosphoethanolamine-n-(poly(ethyleneglycol))-hydroxy succinamide] co-treated with [1,2-distearoyllecithin co-treated with Cholesterol co-treated with 1,2-distearoyl-sn-glycero-3-phosphoethanolamine-N-methoxy-poly(ethylene glycol 2000)]] co-treated with Silver Compounds] results in increased negative regulation of cellular metabolic process, in A549 Cells (PMID 35385781)
- [[[EGF protein binds to 1,2-dioleoyl-3-phosphoethanolamine-n-(poly(ethyleneglycol))-hydroxy succinamide] co-treated with [1,2-distearoyllecithin co-treated with Cholesterol co-treated with 1,2-distearoyl-sn-glycero-3-phosphoethanolamine-N-methoxy-poly(ethylene glycol 2000)]] co-treated with Silver Compounds] results in increased negative regulation of cellular metabolic process, in Tongue, Cell Line, Tumor (PMID 35385781)
- [[EGF protein binds to 1,2-dioleoyl-3-phosphoethanolamine-n-(poly(ethyleneglycol))-hydroxy succinamide] co-treated with [1,2-distearoyllecithin co-treated with Cholesterol co-treated with 1,2-distearoyl-sn-glycero-3-phosphoethanolamine-N-methoxy-poly(ethylene glycol 2000)]] inhibits the reaction [Silver Compounds results in increased negative regulation of cellular metabolic process], in Foreskin, Fibroblasts (PMID 35385781)
- [[EGF protein binds to 1,2-dioleoyl-3-phosphoethanolamine-n-(poly(ethyleneglycol))-hydroxy succinamide] co-treated with [1,2-distearoyllecithin co-treated with Cholesterol co-treated with 1,2-distearoyl-sn-glycero-3-phosphoethanolamine-N-methoxy-poly(ethylene glycol 2000)]] promotes the reaction [Silver Compounds results in increased negative regulation of cellular metabolic process], in A549 Cells (PMID 35385781)
- [[EGF protein binds to 1,2-dioleoyl-3-phosphoethanolamine-n-(poly(ethyleneglycol))-hydroxy succinamide] co-treated with [1,2-distearoyllecithin co-treated with Cholesterol co-treated with 1,2-distearoyl-sn-glycero-3-phosphoethanolamine-N-methoxy-poly(ethylene glycol 2000)]] promotes the reaction [Silver Compounds results in increased negative regulation of cellular metabolic process], in Tongue, Cell Line, Tumor (PMID 35385781)
- EGF protein inhibits the reaction [[[[EGF protein binds to 1,2-dioleoyl-3-phosphoethanolamine-n-(poly(ethyleneglycol))-hydroxy succinamide] co-treated with [1,2-distearoyllecithin co-treated with Cholesterol co-treated with 1,2-distearoyl-sn-glycero-3-phosphoethanolamine-N-methoxy-poly(ethylene glycol 2000)]] co-treated with Silver Compounds] results in increased negative regulation of cellular metabolic process], in A549 Cells (PMID 35385781)
- EGF protein inhibits the reaction [[[[EGF protein binds to 1,2-dioleoyl-3-phosphoethanolamine-n-(poly(ethyleneglycol))-hydroxy succinamide] co-treated with [1,2-distearoyllecithin co-treated with Cholesterol co-treated with 1,2-distearoyl-sn-glycero-3-phosphoethanolamine-N-methoxy-poly(ethylene glycol 2000)]] co-treated with Silver Compounds] results in increased negative regulation of cellular metabolic process], in Tongue, Cell Line, Tumor (PMID 35385781)
- Silver Compounds results in increased negative regulation of cellular metabolic process, in Foreskin, Fibroblasts (PMID 35385781)
- Silver Compounds results in increased negative regulation of cellular metabolic process, in A549 Cells (PMID 35385781, 36073799)
- Silver Compounds results in increased negative regulation of cellular metabolic process, in Tongue, Cell Line, Tumor (PMID 35385781)
- Silver Compounds results in increased negative regulation of glutathione peroxidase activity, in A549 Cells (PMID 36073799)
- Silver Compounds results in increased negative regulation of mitochondrial membrane potential, in A549 Cells (PMID 32367270, 36073799)
- Silver Compounds results in increased negative regulation of mitotic cell cycle, in Lung, Epithelial Cells, Cell Line (PMID 29703973)
- Silver Compounds results in increased negative regulation of mitotic cell cycle, in Neural Stem Cells, Cell Line, Tumor (PMID 31927068)
- Silver Compounds results in increased negative regulation of phosphatidylinositol 3-kinase activity, in A549 Cells (PMID 36073799)
- [[[EGF protein binds to 1,2-dioleoyl-3-phosphoethanolamine-n-(poly(ethyleneglycol))-hydroxy succinamide] co-treated with [1,2-distearoyllecithin co-treated with Cholesterol co-treated with 1,2-distearoyl-sn-glycero-3-phosphoethanolamine-N-methoxy-poly(ethylene glycol 2000)]] co-treated with Silver Compounds] results in increased negative regulation of superoxide dismutase activity, in Foreskin, Fibroblasts (PMID 35385781)
- [EGF protein co-treated with [[[EGF protein binds to 1,2-dioleoyl-3-phosphoethanolamine-n-(poly(ethyleneglycol))-hydroxy succinamide] co-treated with [1,2-distearoyllecithin co-treated with Cholesterol co-treated with 1,2-distearoyl-sn-glycero-3-phosphoethanolamine-N-methoxy-poly(ethylene glycol 2000)]] co-treated with Silver Compounds]] results in increased negative regulation of superoxide dismutase activity, in Foreskin, Fibroblasts (PMID 35385781)
- Silver Compounds results in increased negative regulation of superoxide dismutase activity, in A549 Cells (PMID 36073799)
- Silver Compounds results in decreased neuron projection morphogenesis, in Neurons, Cells, Cultured (PMID 29698629)
- Silver Compounds results in decreased plasma membrane organization, in Neural Stem Cells, Cell Line, Tumor (PMID 31927068)
- Silver Compounds results in increased positive regulation of apoptotic DNA fragmentation, in A549 Cells (PMID 36073799)
- 4-phenylbutyric acid inhibits the reaction [Silver Compounds results in increased positive regulation of apoptotic process], in Neural Stem Cells, Cell Line, Tumor (PMID 29306025)
- [Silver Compounds binds to [Nitrogen binds to titanium dioxide]] which results in increased positive regulation of apoptotic process, in Keratinocytes, Cell Line (PMID 30711708)
- [Silver Compounds binds to [Nitrogen binds to titanium dioxide]] which results in increased positive regulation of apoptotic process, in A549 Cells (PMID 30711708)
- [Silver Compounds binds to titanium dioxide] which results in increased positive regulation of apoptotic process, in Keratinocytes, Cell Line (PMID 30711708)
- [Silver Compounds binds to titanium dioxide] which results in increased positive regulation of apoptotic process, in A549 Cells (PMID 30711708)
- Silver Compounds results in increased positive regulation of apoptotic process, in Neural Stem Cells, Cell Line, Tumor (PMID 29306025)
- Silver Compounds results in increased positive regulation of apoptotic process, in Hep G2 Cells (PMID 30096344)
- Silver Compounds results in increased positive regulation of apoptotic process, in A549 Cells (PMID 30096344)
- Silver Compounds results in increased positive regulation of calcium import into the mitochondrion, in Neural Stem Cells, Cell Line, Tumor (PMID 29306025)
- Silver Compounds results in increased positive regulation of cell migration, in Lung, Epithelial Cells, Cell Line (PMID 29703973)
- Silver Compounds results in increased positive regulation of collagen biosynthetic process, in Lung, Epithelial Cells, Cell Line (PMID 29703973)
- [[EGF protein binds to 1,2-dioleoyl-3-phosphoethanolamine-n-(poly(ethyleneglycol))-hydroxy succinamide] co-treated with [1,2-distearoyllecithin co-treated with Cholesterol co-treated with 1,2-distearoyl-sn-glycero-3-phosphoethanolamine-N-methoxy-poly(ethylene glycol 2000)]] affects the reaction [Silver Compounds results in increased positive regulation of cytolysis], in Tongue, Cell Line, Tumor (PMID 35385781)
- [[[EGF protein binds to 1,2-dioleoyl-3-phosphoethanolamine-n-(poly(ethyleneglycol))-hydroxy succinamide] co-treated with [1,2-distearoyllecithin co-treated with Cholesterol co-treated with 1,2-distearoyl-sn-glycero-3-phosphoethanolamine-N-methoxy-poly(ethylene glycol 2000)]] co-treated with Silver Compounds] results in increased positive regulation of cytolysis, in Foreskin, Fibroblasts (PMID 35385781)
- [[[EGF protein binds to 1,2-dioleoyl-3-phosphoethanolamine-n-(poly(ethyleneglycol))-hydroxy succinamide] co-treated with [1,2-distearoyllecithin co-treated with Cholesterol co-treated with 1,2-distearoyl-sn-glycero-3-phosphoethanolamine-N-methoxy-poly(ethylene glycol 2000)]] co-treated with Silver Compounds] results in increased positive regulation of cytolysis, in A549 Cells (PMID 35385781)
- [[[EGF protein binds to 1,2-dioleoyl-3-phosphoethanolamine-n-(poly(ethyleneglycol))-hydroxy succinamide] co-treated with [1,2-distearoyllecithin co-treated with Cholesterol co-treated with 1,2-distearoyl-sn-glycero-3-phosphoethanolamine-N-methoxy-poly(ethylene glycol 2000)]] results in increased susceptibility to Silver Compounds] which results in increased positive regulation of cytolysis, in A549 Cells (PMID 35385781)
- Silver Compounds results in increased positive regulation of cytolysis, in A549 Cells (PMID 32367270, 35385781)
- Silver Compounds results in increased positive regulation of cytolysis, in Tongue, Cell Line, Tumor (PMID 35385781)
- ERCC4 gene mutant form promotes the reaction [Silver Compounds results in increased positive regulation of DNA damage response, signal transduction by p53 class mediator], in Fibroblasts (PMID 29462690)
- Silver Compounds results in increased positive regulation of DNA damage response, signal transduction by p53 class mediator, in Fibroblasts (PMID 29462690)
- Silver Compounds results in increased positive regulation of endoplasmic reticulum unfolded protein response, in Neural Stem Cells, Cell Line, Tumor (PMID 29306025)
- Silver Compounds results in increased positive regulation of epithelial to mesenchymal transition, in Lung, Epithelial Cells, Cell Line (PMID 29703973)
- Silver Compounds promotes the reaction [[PTEN protein results in increased protein dephosphorylation] which results in increased positive regulation of inositol 1,4,5-trisphosphate-sensitive calcium-release channel activity], in Neural Stem Cells, Cell Line, Tumor (PMID 29306025)
- Silver Compounds results in increased positive regulation of inositol 1,4,5-trisphosphate-sensitive calcium-release channel activity, in Neural Stem Cells, Cell Line, Tumor (PMID 29306025)
- Silver Compounds results in decreased positive regulation of mitochondrial membrane potential, in Neural Stem Cells, Cell Line, Tumor (PMID 29306025)
- Silver Compounds results in increased positive regulation of neuron apoptotic process, in Neurons, Cells, Cultured (PMID 29698629)
- [Silver Compounds binds to [Nitrogen binds to titanium dioxide]] which results in increased positive regulation of reactive oxygen species biosynthetic process, in Keratinocytes, Cell Line (PMID 30711708)
- [Silver Compounds binds to [Nitrogen binds to titanium dioxide]] which results in increased positive regulation of reactive oxygen species biosynthetic process, in A549 Cells (PMID 30711708)
- [Silver Compounds binds to titanium dioxide] which results in increased positive regulation of reactive oxygen species biosynthetic process, in Keratinocytes, Cell Line (PMID 30711708)
- [Silver Compounds binds to titanium dioxide] which results in increased positive regulation of reactive oxygen species biosynthetic process, in A549 Cells (PMID 30711708)
- Silver Compounds results in increased positive regulation of reactive oxygen species biosynthetic process, in A549 Cells (PMID 35385781, 36073799)
- Silver Compounds results in increased positive regulation of reactive oxygen species metabolic process, in Fibroblasts (PMID 29462690)
- [[[EGF protein binds to 1,2-dioleoyl-3-phosphoethanolamine-n-(poly(ethyleneglycol))-hydroxy succinamide] co-treated with [1,2-distearoyllecithin co-treated with Cholesterol co-treated with 1,2-distearoyl-sn-glycero-3-phosphoethanolamine-N-methoxy-poly(ethylene glycol 2000)]] co-treated with Silver Compounds] results in increased positive regulation of superoxide dismutase activity, in A549 Cells (PMID 35385781)
- [[[EGF protein binds to 1,2-dioleoyl-3-phosphoethanolamine-n-(poly(ethyleneglycol))-hydroxy succinamide] co-treated with [1,2-distearoyllecithin co-treated with Cholesterol co-treated with 1,2-distearoyl-sn-glycero-3-phosphoethanolamine-N-methoxy-poly(ethylene glycol 2000)]] co-treated with Silver Compounds] results in increased positive regulation of superoxide dismutase activity, in Tongue, Cell Line, Tumor (PMID 35385781)
- [[EGF protein binds to 1,2-dioleoyl-3-phosphoethanolamine-n-(poly(ethyleneglycol))-hydroxy succinamide] co-treated with [1,2-distearoyllecithin co-treated with Cholesterol co-treated with 1,2-distearoyl-sn-glycero-3-phosphoethanolamine-N-methoxy-poly(ethylene glycol 2000)]] inhibits the reaction [Silver Compounds results in increased positive regulation of superoxide dismutase activity], in Foreskin, Fibroblasts (PMID 35385781)
- [[EGF protein binds to 1,2-dioleoyl-3-phosphoethanolamine-n-(poly(ethyleneglycol))-hydroxy succinamide] co-treated with [1,2-distearoyllecithin co-treated with Cholesterol co-treated with 1,2-distearoyl-sn-glycero-3-phosphoethanolamine-N-methoxy-poly(ethylene glycol 2000)]] promotes the reaction [Silver Compounds results in increased positive regulation of superoxide dismutase activity], in A549 Cells (PMID 35385781)
- [[EGF protein binds to 1,2-dioleoyl-3-phosphoethanolamine-n-(poly(ethyleneglycol))-hydroxy succinamide] co-treated with [1,2-distearoyllecithin co-treated with Cholesterol co-treated with 1,2-distearoyl-sn-glycero-3-phosphoethanolamine-N-methoxy-poly(ethylene glycol 2000)]] promotes the reaction [Silver Compounds results in increased positive regulation of superoxide dismutase activity], in Tongue, Cell Line, Tumor (PMID 35385781)
- [EGF protein co-treated with [[EGF protein binds to 1,2-dioleoyl-3-phosphoethanolamine-n-(poly(ethyleneglycol))-hydroxy succinamide] co-treated with [1,2-distearoyllecithin co-treated with Cholesterol co-treated with 1,2-distearoyl-sn-glycero-3-phosphoethanolamine-N-methoxy-poly(ethylene glycol 2000)]]] inhibits the reaction [[EGF protein co-treated with Silver Compounds] results in increased positive regulation of superoxide dismutase activity], in Foreskin, Fibroblasts (PMID 35385781)
- [EGF protein co-treated with [[EGF protein binds to 1,2-dioleoyl-3-phosphoethanolamine-n-(poly(ethyleneglycol))-hydroxy succinamide] co-treated with [1,2-distearoyllecithin co-treated with Cholesterol co-treated with 1,2-distearoyl-sn-glycero-3-phosphoethanolamine-N-methoxy-poly(ethylene glycol 2000)]]] inhibits the reaction [[EGF protein co-treated with Silver Compounds] results in increased positive regulation of superoxide dismutase activity], in A549 Cells (PMID 35385781)
- [EGF protein co-treated with [[EGF protein binds to 1,2-dioleoyl-3-phosphoethanolamine-n-(poly(ethyleneglycol))-hydroxy succinamide] co-treated with [1,2-distearoyllecithin co-treated with Cholesterol co-treated with 1,2-distearoyl-sn-glycero-3-phosphoethanolamine-N-methoxy-poly(ethylene glycol 2000)]]] inhibits the reaction [[EGF protein co-treated with Silver Compounds] results in increased positive regulation of superoxide dismutase activity], in Tongue, Cell Line, Tumor (PMID 35385781)
- [EGF protein co-treated with Silver Compounds] results in increased positive regulation of superoxide dismutase activity, in Foreskin, Fibroblasts (PMID 35385781)
- [EGF protein co-treated with Silver Compounds] results in increased positive regulation of superoxide dismutase activity, in A549 Cells (PMID 35385781)
- [EGF protein co-treated with Silver Compounds] results in increased positive regulation of superoxide dismutase activity, in Tongue, Cell Line, Tumor (PMID 35385781)
- Silver Compounds results in increased positive regulation of superoxide dismutase activity, in Foreskin, Fibroblasts (PMID 35385781)
- Silver Compounds results in increased positive regulation of superoxide dismutase activity, in A549 Cells (PMID 35385781)
- Silver Compounds results in increased positive regulation of superoxide dismutase activity, in Tongue, Cell Line, Tumor (PMID 35385781)
- Silver Compounds promotes the reaction [PTEN protein results in increased protein dephosphorylation], in Neural Stem Cells, Cell Line, Tumor (PMID 29306025)
- [[[EGF protein binds to 1,2-dioleoyl-3-phosphoethanolamine-n-(poly(ethyleneglycol))-hydroxy succinamide] co-treated with [1,2-distearoyllecithin co-treated with Cholesterol co-treated with 1,2-distearoyl-sn-glycero-3-phosphoethanolamine-N-methoxy-poly(ethylene glycol 2000)]] co-treated with Silver Compounds] affects regulation of cytolysis, in Tongue, Cell Line, Tumor (PMID 35385781)
- [[EGF protein binds to 1,2-dioleoyl-3-phosphoethanolamine-n-(poly(ethyleneglycol))-hydroxy succinamide] co-treated with [1,2-distearoyllecithin co-treated with Cholesterol co-treated with 1,2-distearoyl-sn-glycero-3-phosphoethanolamine-N-methoxy-poly(ethylene glycol 2000)]] inhibits the reaction [Silver Compounds affects regulation of cytolysis], in Foreskin, Fibroblasts (PMID 35385781)
- Silver Compounds affects regulation of cytolysis, in Foreskin, Fibroblasts (PMID 35385781)
- Silver Compounds affects regulation of reactive oxygen species biosynthetic process, in Foreskin, Fibroblasts (PMID 35385781)
- Silver Compounds affects regulation of reactive oxygen species biosynthetic process, in Tongue, Cell Line, Tumor (PMID 35385781)
